RHEA:18833: 4-formylbenzenesulfonate dehydrogenase

Enzyme classification: EC 1.2.1.62, 4-formylbenzenesulfonate dehydrogenase
Equation: 4-formylbenzenesulfonate + NAD(+) + H2O = 4-sulfobenzoate + NADH + 2 H(+)
Left side:
- 4-formylbenzenesulfonate: CHEBI:11987; formula C7H5O4S, charge -1; SMILES O=Cc1ccc(S(=O)(=O)[O-])cc1
- NAD(+) [NAD(1−)]: CHEBI:57540; formula C21H26N7O14P2, charge -1; SMILES NC(=O)c1ccc[n+]([C@@H]2O[C@H](COP(=O)([O-])OP(=O)([O-])OC[C@H]3O[C@@H](n4cnc5c(N)ncnc54)[C@H](O)[C@@H]3O)[C@@H](O)[C@H]2O)c1
- H2O [water]: CHEBI:15377; formula H2O, charge 0; SMILES O
Right side:
- 4-sulfobenzoate [4-sulfonatobenzoate(2−)]: CHEBI:20476; formula C7H4O5S, charge -2; SMILES O=C([O-])c1ccc(S(=O)(=O)[O-])cc1
- NADH [NADH(2−)]: CHEBI:57945; formula C21H27N7O14P2, charge -2; SMILES NC(=O)C1=CN([C@@H]2O[C@H](COP(=O)([O-])OP(=O)([O-])OC[C@H]3O[C@@H](n4cnc5c(N)ncnc54)[C@H](O)[C@@H]3O)[C@@H](O)[C@H]2O)C=CC1
- 2 x H(+) [hydron]: CHEBI:15378; formula H, charge 1; SMILES [H+]
Reaction SMILES (left to right): [H]C(=O)C1=CC=C(S(=O)(=O)[O-])C=C1.NC(=O)C1=CC=C[N+]([C@@H]2O[C@H](COP(=O)([O-])OP(=O)([O-])OC[C@H]3O[C@@H](N4C=NC5=C4N=CN=C5N)[C@H](O)[C@@H]3O)[C@@H](O)[C@H]2O)=C1.[H]O[H]>>O=C([O-])C1=CC=C(S(=O)(=O)[O-])C=C1.NC(=O)C1=CN([C@@H]2O[C@H](COP(=O)([O-])OP(=O)([O-])OC[C@H]3O[C@@H](N4C=NC5=C4N=CN=C5N)[C@H](O)[C@@H]3O)[C@@H](O)[C@H]2O)C=CC1.[H+].[H+]
Status: approved, chemically balanced.
Gene Ontology function: GO:0018482 4-formylbenzenesulfonate dehydrogenase (NAD+) activity
Cross-references: KEGG R05272; MetaCyc SYDDEHYD-RXN

Enzymes curated in Swiss-Prot (2 proteins, 1 organisms):
- Comamonas testosteroni (Pseudomonas testosteroni): tsaD1, 4-formylbenzenesulfonate dehydrogenase TsaD1 (P94682; physiological direction left-to-right; experimental; PMID:8828208); tsaD2, Putative 4-formylbenzenesulfonate dehydrogenase TsaD2 (Q9AHG1; physiological direction left-to-right; by similarity)

Literature: PMID:8828208, PMID:9006050
